superpathway of melatonin degradation

Organisms with evidence: Homo sapiens
Source: MetaCyc
The source copy stores no step order; order and directions below are inferred from shared metabolites.

Steps:
1. melatonin + H2O => 5-methoxytryptamine + acetate (RXN-11066)
   enzyme: melatonin deacetylase, gene not recorded; inhibited by N-acetyl-serotonin, 5-methoxytryptamine, melatonin, eserine
2. 5-methoxytryptamine + H2O + oxygen => 5-methoxyindoleacetaldehyde + ammonium + hydrogen peroxide (EC 1.4.3.4; RXN-11067)
   enzyme: 5-methoxytryptamine oxidase, gene not recorded (protein monoamine oxidase A); inhibited by clorgyline
3. 5-methoxyindoleacetaldehyde + an oxidized unknown electron carrier + H2O => 5-methoxyindole acetate + a reduced unknown electron carrier + H+ (RXN-11068)
   enzyme: 5-methoxyindoleacetaldehyde dehydrogenase, gene not recorded
4. 5-methoxyindoleacetaldehyde + a reduced unknown electron carrier => 5-methoxytryptophol + an oxidized unknown electron carrier (RXN-11069)
   enzyme: 5-methoxyindoleacetaldehyde reductase, gene not recorded
   follows step 2
5. melatonin + a reduced [NADPH-hemoprotein reductase] + oxygen => N-acetyl-serotonin + an oxidized [NADPH-hemoprotein reductase] + formaldehyde + H2O (EC 1.14.14.1; RXN-11057)
   enzyme: melatonin O-demethylase [Homo sapiens], encoded by CYP2C19 (P33261)
6. N-acetyl-serotonin + 3'-phosphoadenylyl-sulfate => N-acetyl-serotonin sulfate + adenosine 3',5'-bisphosphate + H+ (EC 2.8.2.1; RXN-11059)
   enzyme: N-acetyl-serotonin sulfotransferase [Homo sapiens], encoded by SULT1A2 (P50226)
7. UDP-α-D-glucuronate + N-acetyl-serotonin => N-acetyl-serotonin glucuronide + UDP + H+ (EC 2.4.1.17; RXN-11060)
   no enzyme is linked to this step in the database
   follows step 5
8. melatonin + a reduced [NADPH-hemoprotein reductase] + oxygen => 6-hydroxymelatonin + an oxidized [NADPH-hemoprotein reductase] + H2O (EC 1.14.14.1; RXN-11056)
   enzyme: melatonin 6-hydroxylase [Homo sapiens], encoded by CYP1B1 (Q16678)
   enzyme: melatonin 6-hydroxylase [Homo sapiens], encoded by CYP1A2 (P05177); located in endoplasmic reticulum membrane, endoplasmic reticulum
9. 6-hydroxymelatonin + 3'-phosphoadenylyl-sulfate => 6-sulfatoxymelatonin + adenosine 3',5'-bisphosphate + H+ (EC 2.8.2.1; RXN-11058)
   enzyme: 6-hydroxymelatonin sulfotransferase [Homo sapiens], encoded by SULT1A2 (P50226)
10. melatonin + 2 hydrogen peroxide => N1-acetyl-N2-formyl-5-methoxykynuramine + 2 H2O (RXN-11071)
   enzyme: melatonin myeloperoxidase, gene not recorded (protein myeloperoxidase heavy chain + myeloperoxidase light chain)
   enzyme: N1-acetyl-N2-formyl-5-methoxykynuramine synthase [Homo sapiens], encoded by MPO
11. N1-acetyl-N2-formyl-5-methoxykynuramine + H2O => N-acetyl-5-methoxykynurenamine + formate + H+ (RXN-11073)
   enzyme: N1-acetyl-N2-formyl-5-methoxykynuramine formamidase, gene not recorded

Genes (5): CYP2C19, SULT1A2, CYP1B1, CYP1A2, MPO

Identifier: PWY-6402
Pathway class: Melatonin Degradation
Sub-pathways: melatonin degradation I; melatonin degradation II; melatonin degradation III
Expected taxonomic range: Vertebrata
Key reactions: melatonin 6-hydroxylase; melatonin O-demethylase; melatonin deacetylase
